Phax (MGI:MGI:1891839)
Organism: Mus musculus
Type: Gene Ontology causal activity model

Annotated activities:
- Phax acts causally upstream of or within snRNA export from nucleus [direct assay: PMID 10786834]
Other statements:
- Phax (located in cytoplasm) [direct assay: PMID 10786834]
- Phax (located in nucleus) [direct assay: PMID 10786834]